# Fur regulon

Organism: Carboxydothermus hydrogenoformans Z-2901
Source: RegPrecise 3
Regulator type: Transcription factor
Regulation mode: repressor
Size: 2 genes in 2 operons
Method: comparative genomics reconstruction; positions are relative to the first gene's start codon

Regulated operons:
- ftr. Site: ATTGAAAATGATTTTCAAT at -36 (score 6.6). Genes: ftr (CHY_2414): High-affinity Fe2+ permease, FTR family.
- mmt1. Site: ATTGAAAATGATTTTTAGT at -145 (score 5.5). Genes: mmt1 (CHY_0502): Cobalt-zinc-cadmium resistance protein.

Biological process: Iron homeostasis
Effector: Iron ion, (Fe2+)
Regulator family: FUR
Regulator locus tag: CHY_2099
Regulog: Fur - Thermoanaerobacterales
